Organism: Humulus lupulus (European hop)

Sub-pathway: L-isoleucine from 2-oxobutanoate
Step 4 of 4: Branched-chain amino acid aminotransferase 1, mitochondrial, gene BCAT1, UniProt K7QKH1, EC 2.6.1.42
  L-isoleucine + 2-oxoglutarate = (S)-3-methyl-2-oxopentanoate + L-glutamate [RHEA:24801] PMID:23347725
  L-leucine + 2-oxoglutarate = 4-methyl-2-oxopentanoate + L-glutamate [RHEA:18321] PMID:23347725
  L-valine + 2-oxoglutarate = 3-methyl-2-oxobutanoate + L-glutamate [RHEA:24813] PMID:23347725
  Cofactors: pyridoxal 5'-phosphate
  Location: Mitochondrion
  Function: Converts 2-oxo acids to branched-chain amino acids (BCAA). Shows no kinetic preferences corresponding to anabolic or catabolic functions, but likely involved in BCAA catabolism.
  Evidence for the pathway: curator inference
Step 4 of 4: Branched-chain amino acid aminotransferase 2, chloroplastic, gene BCAT2, UniProt K7QHS5, EC 2.6.1.42
  L-isoleucine + 2-oxoglutarate = (S)-3-methyl-2-oxopentanoate + L-glutamate [RHEA:24801] PMID:23347725
  L-leucine + 2-oxoglutarate = 4-methyl-2-oxopentanoate + L-glutamate [RHEA:18321] PMID:23347725
  L-valine + 2-oxoglutarate = 3-methyl-2-oxobutanoate + L-glutamate [RHEA:24813] PMID:23347725
  Cofactors: pyridoxal 5'-phosphate
  Location: Plastid, chloroplast
  Evidence for the pathway: curator inference

Pathway: L-isoleucine biosynthesis (amino-acid biosynthesis) in Humulus lupulus (European hop).
